Pathway figure: MTDH/AEG-1 promotes tumor progression through the integration of multiple signaling pathways
Paper: The multifaceted role of MTDH/AEG-1 in cancer progression. Guohong Hu, et al. Clin Cancer Res. ;15(18):5615-5620. PMC2747034, Fig. 1
Possible Homo sapiens genes, matched automatically to the figure's text: ALDH3A1, MTDH, HMOX1, DPYD, AKR1C2, GSK3B, ABCC11, BNIP3, CTNNB1, LEF1, MYC

Caption: MTDH/AEG-1 promotes tumor progression through the integration of multiple signaling pathways. Oncogenic Ha-Ras increases MTDH/AEG-1 expression through the activation of the PI3K/Akt pathway, which phosphorylates and inactivates GSK3β, and subsequently enhances the stabilization and binding of c-Myc to the MTDH/AEG-1 promoter. MTDH/AEG-1 can activate AKT, NFκB and Wnt/β-catenin pathways to promote proliferation, survival and invasion. Activation of NFκB signaling is in part mediated by the direct interaction of MTDH/AEG-1 with p65 and CBP, a general transcriptional co-activator. MTDH/AEG-1 activates the Wnt/β-catenin pathway through increasing the activity of MAPK kinases ERK and p38, which phosphorylates GSK3β and stabilized β-catenin. Furthermore, MTDH/AEG-1 increases the expression of LEF-1, a transcriptional cofactor for β-catenin. The pro-metastasis function of MTDH/AEG-1 is mediated by the interaction of the lung-homing domain of MTDH/AEG-1 with an unknown receptor in endothelial cells. The broad spectrum chemoresistance function of MTDH/AEG-1 is mediated by a number of downstream genes that promote the resistance to multiple chemotherapeutic agents. Proteins with direct interactions with MTDH/AEG1 are shown in green. Dotted line indicates pathways yet to be fully validated or characterized.
